One subsystem of iYS1720, a genome-scale metabolic model of Salmonella pan-reactome: 184 reactions and 155 genes.

reaction | equation | compartment | EC | gene rule | PMID
Acyl-carrier protein synthase | Apoprotein + CoA => Acyl carrier protein + H+ + Adenosine 3',5'-bisphosphate | cytosol | 2.7.8.7 | AcpS or AcpT | -
4-amino-4-deoxychorismate synthase | Chorismate + L-Glutamine => 4-amino-4-deoxychorismate + L-Glutamate | cytosol | 2.6.1.85 | PabA and PabB | -
4-aminobenzoate synthase | 4-amino-4-deoxychorismate => 4-Aminobenzoate + H+ + Pyruvate | cytosol | 4.1.3.38 | PabC | -
Dihydropteroate synthase | 4-Aminobenzoate + 6-hydroxymethyl-dihydropterin pyrophosphate => Dihydropteroate + Diphosphate | cytosol | 2.5.1.15 | FolP | -
Dihydrofolate synthase | ATP + Dihydropteroate + L-Glutamate => ADP + 7,8-Dihydrofolate + H+ + Phosphate | cytosol | 6.3.2.12, 6.3.2.17 | FolC | -
Dihydrofolate reductase | 7,8-Dihydrofolate + H+ + NADPH <=> NADP+ + 5,6,7,8-Tetrahydrofolate | cytosol | 1.5.1.3 | FolA | -
1-deoxy-D-xylulose 5-phosphate synthase | Glyceraldehyde 3-phosphate + H+ + Pyruvate => CO2 + 1-deoxy-D-xylulose 5-phosphate | cytosol | 2.2.1.7 | Dxs | -
Pyridoxine 5'-phosphate synthase | 1-deoxy-D-xylulose 5-phosphate + NAD+ + O-Phospho-4-hydroxy-L-threonine => CO2 + 2 H2O + H+ + NADH + Pyridoxine 5'-phosphate + Phosphate | cytosol | - | (PdxA or None) and PdxJ | -
Pyridoxine 5'-phosphate oxidase (anaerboic | NAD+ + Pyridoxine 5'-phosphate => H+ + NADH + Pyridoxal 5'-phosphate | cytosol | - | - | -
Pyridoxal 5-phosphate phosphatase | H2O + Pyridoxal 5'-phosphate => Phosphate + Pyridoxal | cytosol | 3.1.3.74 | - | -
Pyridoxal kinase | ATP + Pyridoxal => ADP + H+ + Pyridoxal 5'-phosphate | cytosol | 2.7.1.35 | PdxK or PdxY | -
D-alanine transaminase | D-Alanine + Pyridoxal 5'-phosphate => Pyridoxamine 5'-phosphate + Pyruvate | cytosol | - | GlyA or LtaA | -
Hypothetical enyme | H2O + Pyridoxamine 5'-phosphate => Phosphate + Pyridoxamine | cytosol | 3.1.3.74 | - | -
Pyridoxamine kinase | ATP + Pyridoxamine => ADP + H+ + Pyridoxamine 5'-phosphate | cytosol | 2.7.1.35 | PdxK | -
Pyridoxamine 5'-phosphate oxidase | H2O + O2 + Pyridoxamine 5'-phosphate => Hydrogen peroxide + Ammonium + Pyridoxal 5'-phosphate | cytosol | 1.4.3.5 | PdxH | -
Alanine transaminase | L-Alanine + Pyridoxal 5'-phosphate => Pyridoxamine 5'-phosphate + Pyruvate | cytosol | - | LtaA or GlyA | -
Pyridoxine 5'-phosphate oxidase | O2 + Pyridoxine 5'-phosphate => Hydrogen peroxide + Pyridoxal 5'-phosphate | cytosol | 1.4.3.5 | PdxH | -
Pyridoxine 5-phosphate phosphatase | H2O + Pyridoxine 5'-phosphate => Phosphate + Pyridoxine | cytosol | 3.1.3.74 | - | -
Pyridoxine kinase | ATP + Pyridoxine => ADP + H+ + Pyridoxine 5'-phosphate | cytosol | 2.7.1.35 | PdxK | -
Thiazole phosphate synthesis | ATP + L-Cysteine + 1-deoxy-D-xylulose 5-phosphate + L-Tyrosine => 4-Hydroxy-benzyl alcohol + 4-Methyl-5-(2-phosphoethyl)-thiazole + L-Alanine + AMP + CO2 + H2O + H+ + Diphosphate | cytosol | - | NifS and ThiF and (ThiH and ThiG) and ThiI and None | -
Thiamine-phosphate diphosphorylase | 2-Methyl-4-amino-5-hydroxymethylpyrimidine diphosphate + 4-Methyl-5-(2-phosphoethyl)-thiazole + H+ => Diphosphate + Thiamin monophosphate | cytosol | 2.5.1.3 | ThiE | -
Thiamine-phosphate kinase | ATP + Thiamin monophosphate => ADP + Thiamine diphosphate | cytosol | 2.7.4.16 | ThiL | -
2-oxoglutarate decarboxylase | 2-Oxoglutarate + H+ + Thiamine diphosphate => CO2 + Succinate semialdehyde-thiamin diphosphate anion | cytosol | 4.1.1.71 | MenD | -
2-succinyl-6-hydroxy-2,4-cyclohexadiene 1-carboxylate synthase | Isochorismate + Succinate semialdehyde-thiamin diphosphate anion => 2-Succinyl-6-hydroxy-2,4-cyclohexadiene-1-carboxylate + Pyruvate + Thiamine diphosphate | cytosol | - | MenD | -
O-succinylbenzoate-CoA synthase | 2-Succinyl-6-hydroxy-2,4-cyclohexadiene-1-carboxylate => H2O + O-Succinylbenzoate | cytosol | 4.2.1.113 | MenC | -
O-succinylbenzoate-CoA ligase | ATP + CoA + O-Succinylbenzoate => AMP + Diphosphate + O-Succinylbenzoyl-CoA | cytosol | 6.2.1.26 | MenE | -
Naphthoate synthase | O-Succinylbenzoyl-CoA => CoA + 1,4-Dihydroxy-2-naphthoate | cytosol | 4.1.3.36 | MenB | -
1,4-dihydroxy-2-naphthoate octaprenyltransferase | 1,4-Dihydroxy-2-naphthoate + H+ + All-trans-Octaprenyl diphosphate => 2-Demethylmenaquinol 8 + CO2 + Diphosphate | cytosol | 2.5.1.74 | MenA | -
S-adenosylmethione:2-demthylmenaquinole methyltransferase (menaquinone 8) | 2-Demethylmenaquinol 8 + S-Adenosyl-L-methionine => S-Adenosyl-L-homocysteine + H+ + Menaquinol 8 | cytosol | 2.1.1.163 | UbiE | -
Thiamin pyrophosphatase | H2O + Thiamine diphosphate => H+ + Phosphate + Thiamin monophosphate | cytosol | 3.6.1.-, 3.6.1.15 | YmfB | -
8-amino-7-oxononanoate synthase | L-Alanine + H+ + Pimeloyl-CoA <=> 8-Amino-7-oxononanoate + CO2 + CoA | cytosol | 2.3.1.47 | BioF | -
Adenosylmethionine-8-amino-7-oxononanoate transaminase | 8-Amino-7-oxononanoate + S-Adenosyl-L-methionine <=> S-Adenosyl-4-methylthio-2-oxobutanoate + 7,8-Diaminononanoate | cytosol | 2.6.1.62 | BioA | -
Dethiobiotin synthase | ATP + CO2 + 7,8-Diaminononanoate => ADP + Dethiobiotin + 3 H+ + Phosphate | cytosol | 6.3.3.3 | BioD or YnfK | -
Biotin synthase | S-Adenosyl-L-methionine + Dethiobiotin + Sulfur => Biotin + 5'-Deoxyadenosine + H+ + L-Methionine | cytosol | 2.8.1.6 | BioB | -
5'-deoxyadenosine nuclosidase | 5'-Deoxyadenosine + H2O => 5'-deoxyribose + Adenine | cytosol | - | Pfs | -
1-deoxy-D-xylulose reductoisomerase | 1-deoxy-D-xylulose 5-phosphate + H+ + NADPH => 2-C-methyl-D-erythritol 4-phosphate + NADP+ | cytosol | 1.1.1.267 | Dxr | -
2-C-methyl-D-erythritol 4-phosphate cytidylyltransferase | 2-C-methyl-D-erythritol 4-phosphate + CTP + H+ => 4-(cytidine 5'-diphospho)-2-C-methyl-D-erythritol + Diphosphate | cytosol | 2.7.7.60 | IspD | -
4-(cytidine 5'-diphospho)-2-C-methyl-D-erythritol kinase | 4-(cytidine 5'-diphospho)-2-C-methyl-D-erythritol + ATP => 2-phospho-4-(cytidine 5'-diphospho)-2-C-methyl-D-erythritol + ADP + H+ | cytosol | 2.7.1.148 | Ipk | -
2-C-methyl-D-erythritol 2,4-cyclodiphosphate synthase | 2-phospho-4-(cytidine 5'-diphospho)-2-C-methyl-D-erythritol => 2-C-methyl-D-erythritol 2,4-cyclodiphosphate + CMP | cytosol | 4.6.1.12 | IspF | -
2C-methyl-D-erythritol 2,4 cyclodiphosphate dehydratase | 2-C-methyl-D-erythritol 2,4-cyclodiphosphate + NADH => 1-hydroxy-2-methyl-2-(E)-butenyl 4-diphosphate + H2O + NAD+ | cytosol | - | GcpE | -
1-hydroxy-2-methyl-2-(E)-butenyl 4-diphosphate reductase (dmpp) | 1-hydroxy-2-methyl-2-(E)-butenyl 4-diphosphate + H+ + NADH => Dimethylallyl diphosphate + H2O + NAD+ | cytosol | 1.17.1.2 | LytB | -
Dimethylallyltranstransferase | Dimethylallyl diphosphate + Isopentenyl diphosphate => Geranyl diphosphate + Diphosphate | cytosol | 2.5.1.1 | IspA | -
Geranyltranstransferase | Geranyl diphosphate + Isopentenyl diphosphate => Farnesyl diphosphate + Diphosphate | cytosol | 2.5.1.10 | IspA | -
Heme O synthase | Farnesyl diphosphate + H2O + Protoheme => Heme O + Diphosphate | cytosol | 2.5.1.- | CyoE | -
Octaprenyl pyrophosphate synthase | Farnesyl diphosphate + 5 Isopentenyl diphosphate => All-trans-Octaprenyl diphosphate + 5 Diphosphate | cytosol | 2.5.1.90 | IspB | -
Hydroxybenzoate octaprenyltransferase | 4-Hydroxybenzoate + All-trans-Octaprenyl diphosphate => 3-Octaprenyl-4-hydroxybenzoate + Diphosphate | cytosol | 2.5.1.39 | UbiA | -
Octaprenyl-hydroxybenzoate decarboxylase | 3-Octaprenyl-4-hydroxybenzoate + H+ => 2-Octaprenylphenol + CO2 | cytosol | 4.1.1.98 | YigC or UbiX | -
2-Octaprenylphenol hydroxylase | 2-Octaprenylphenol + 0.5 O2 => 2-Octaprenyl-6-hydroxyphenol | cytosol | - | AarF | -
2-octaprenyl-6-hydroxyphenol methylase | 2-Octaprenyl-6-hydroxyphenol + S-Adenosyl-L-methionine => 2-Octaprenyl-6-methoxyphenol + S-Adenosyl-L-homocysteine + H+ | cytosol | 2.1.1.222 | UbiG | -
2-octaprenyl-6-methoxyphenol hydroxylase | 2-Octaprenyl-6-methoxyphenol + 0.5 O2 => 2-Octaprenyl-6-methoxy-1,4-benzoquinol | cytosol | - | UbiH | -
2-Octaprenyl-6-methoxy-benzoquinol methylase | 2-Octaprenyl-6-methoxy-1,4-benzoquinol + S-Adenosyl-L-methionine => 2-Octaprenyl-3-methyl-6-methoxy- 1,4-benzoquinol + S-Adenosyl-L-homocysteine + H+ | cytosol | 2.1.1.201 | UbiE | -
2-Octaprenyl-3-methyl-6-methoxy-1,4-benzoquinol hydroxylase | 2-Octaprenyl-3-methyl-6-methoxy- 1,4-benzoquinol + 0.5 O2 => 2-Octaprenyl-3-methyl-5-hydroxy-6-methoxy-1,4-benzoquinol | cytosol | - | UbiF | -
3-Dimethylubiquinonol 3-methyltransferase | 2-Octaprenyl-3-methyl-5-hydroxy-6-methoxy-1,4-benzoquinol + S-Adenosyl-L-methionine => S-Adenosyl-L-homocysteine + H+ + Ubiquinol-8 | cytosol | 2.1.1.64 | UbiG | -
2-Octaprenyl-3-methyl-6-methoxy-1,4-benzoquinol hydroxylase (anaerobic) | 2-Octaprenyl-3-methyl-6-methoxy- 1,4-benzoquinol + 2 ATP + 3 H2O + NAD+ => 2-Octaprenyl-3-methyl-5-hydroxy-6-methoxy-1,4-benzoquinol + 2 ADP + 3 H+ + NADH + 2 Phosphate | cytosol | - | - | -
2-octaprenyl-6-methoxyphenol hydroxylase (anaerobic) | 2-Octaprenyl-6-methoxyphenol + 2 ATP + 3 H2O + NAD+ => 2-Octaprenyl-6-methoxy-1,4-benzoquinol + 2 ADP + 3 H+ + NADH + 2 Phosphate | cytosol | - | - | -
2-Octaprenylphenol hydroxylase (anaerobic) | 2-Octaprenylphenol + 2 ATP + 3 H2O + NAD+ => 2-Octaprenyl-6-hydroxyphenol + 2 ADP + 3 H+ + NADH + 2 Phosphate | cytosol | - | - | -
Undecaprenyl diphosphate synthase | Farnesyl diphosphate + 8 Isopentenyl diphosphate => 8 Diphosphate + Undecaprenyl diphosphate | cytosol | 2.5.1.31 | UppS | -
Isopentenyl-diphosphate D-isomerase | Isopentenyl diphosphate <=> Dimethylallyl diphosphate | cytosol | 5.3.3.2 | Idi | -
1-hydroxy-2-methyl-2-(E)-butenyl 4-diphosphate reductase (ipdp) | 1-hydroxy-2-methyl-2-(E)-butenyl 4-diphosphate + H+ + NADH => H2O + Isopentenyl diphosphate + NAD+ | cytosol | 1.17.1.2 | LytB | -
Gamma-glutamylcysteine synthetase | ATP + L-Cysteine + L-Glutamate => ADP + Gamma-L-Glutamyl-L-cysteine + H+ + Phosphate | cytosol | 6.3.2.2 | GshA | -
Glutathione synthetase | ATP + Gamma-L-Glutamyl-L-cysteine + Glycine => ADP + Reduced glutathione + H+ + Phosphate | cytosol | 6.3.2.3 | GshB | -
Formaldehyde glutathione ligase (spontaneous) | Formaldehyde + Reduced glutathione <=> Hydroxymethylglutathione | cytosol | 4.4.1.22 | none (spontaneous) | -
Formaldehyde dehydrogenase | Hydroxymethylglutathione + NAD+ <=> S-Formylglutathione + H+ + NADH | cytosol | 1.1.1.284 | None | -
S-Formylglutathione hydralase | S-Formylglutathione + H2O => Formate + Reduced glutathione + H+ | cytosol | 3.1.2.12 | YeiG | -
Glutathione oxidoreductase | Oxidized glutathione + H+ + NADPH <=> 2 Reduced glutathione + NADP+ | cytosol | 1.8.1.7 | Gor | -
Glutamyl-tRNA synthetase | ATP + L-Glutamate + TRNA (Glu) => AMP + L-Glutamyl-tRNA(Glu) + Diphosphate | cytosol | 6.1.1.17, 6.1.1.24 | GltX | -
Glutamyl-tRNA reductase | L-Glutamyl-tRNA(Glu) + H+ + NADPH => L-Glutamate 1-semialdehyde + NADP+ + TRNA (Glu) | cytosol | 1.2.1.70 | HemA | -
Glutamate-1-semialdehyde aminotransferase | L-Glutamate 1-semialdehyde <=> 5-Amino-4-oxopentanoate | cytosol | 5.4.3.8 | HemL | -
Porphobilinogen synthase | 2 5-Amino-4-oxopentanoate => 2 H2O + H+ + Porphobilinogen | cytosol | 4.2.1.24 | HemB | -
Hydroxymethylbilane synthase | H2O + 4 Porphobilinogen => Hydroxymethylbilane + 4 Ammonium | cytosol | 2.5.1.61, 4.3.1.8 | HemC | -
Uroporphyrinogen-III synthase | Hydroxymethylbilane => H2O + Uroporphyrinogen III | cytosol | 4.2.1.75 | HemD | -
Uroporphyrinogen methyltransferase | 2 S-Adenosyl-L-methionine + Uroporphyrinogen III => 2 S-Adenosyl-L-homocysteine + Dihydrosirohydrochlorin + H+ | cytosol | 2.1.1.107 | HemX or CysG | -
Sirohydrochlorin dehydrogenase (NAD) | Dihydrosirohydrochlorin + NAD+ => H+ + NADH + Sirohydrochlorin | cytosol | 1.3.1.76 | CysG | -
Sirohydrochlorin ferrochelatase | Fe2+ + Sirohydrochlorin => 3 H+ + Siroheme | cytosol | 4.99.1.4 | CysG | -
Sirohydrochlorin cobaltochelatase | Co2+ + Dihydrosirohydrochlorin => Cobalt-precorrin-2 + 2 H+ | cytosol | 4.99.1.3 | CbiK or CysG | -
Precorrin-2 C20-methyltransferase | S-Adenosyl-L-methionine + Cobalt-precorrin-2 => S-Adenosyl-L-homocysteine + Cobalt-precorrin 3 + H+ | cytosol | 2.1.1.151 | CbiL | -
Precorrin-3B C17-methyltransferase | S-Adenosyl-L-methionine + Cobalt-precorrin 3 => S-Adenosyl-L-homocysteine + Cobalt-precorrin 4 | cytosol | 2.1.1.131 | CbiH | -
Cobalt precorrin 4 methyltransferase | S-Adenosyl-L-methionine + Cobalt-precorrin 4 => S-Adenosyl-L-homocysteine + Cobalt-precorrin-5a + H+ | cytosol | 2.1.1.271 | CbiF | -
Cobalt precorrin 5a deacetylation | Cobalt-precorrin-5a + H2O => Acetaldehyde + Cobalt-precorrin-5b + H+ | cytosol | 3.7.1.12 | CbiG | -
Cobalt precorrin 5b methyltransferase | S-Adenosyl-L-methionine + Cobalt-precorrin-5b => S-Adenosyl-L-homocysteine + Cobalt-precorrin 6 + H+ | cytosol | 2.1.1.195 | CbiD | -
Precorrin-6A reductase | Cobalt-precorrin 6 + H+ + NADPH => Cobalt-dihydro-precorrin 6 + NADP+ | cytosol | 1.3.1.54 | CbiJ | -
Cobalt precorrin 6b methyltransferase | S-Adenosyl-L-methionine + Cobalt-dihydro-precorrin 6 => S-Adenosyl-L-homocysteine + Cobalt-precorrin-7 + H+ | cytosol | - | CbiE | -
Cobalt precorrin 7 methyltransferase decarboxylase | S-Adenosyl-L-methionine + Cobalt-precorrin-7 => S-Adenosyl-L-homocysteine + CO2 + Cobalt-precorrin-8x | cytosol | - | CbiT | -
Cobalt precorrin 8x isomerase | Cobalt-precorrin-8x <=> Cobyrinate | cytosol | 5.4.99.60 | CbiC | -
Cobyrinate amidation | 2 ATP + Cobyrinate + 2 L-Glutamine + 2 H2O => 2 ADP + Cob-II-yrinate-a-c-diamide + 2 L-Glutamate + 2 H+ + 2 Phosphate | cytosol | - | CbiA | -
Cob II yrinate a c diamide reductase | 2 Cob-II-yrinate-a-c-diamide + Reduced FMN <=> 2 Cob-I-yrinate-a-c-diamide + FMN + 2 H+ | cytosol | - | none (spontaneous) | -
Cob I yrinate a c diamide adenosyltransferase 1 | ATP + Cob-I-yrinate-a-c-diamide + H+ <=> Adenosyl-cobyrinate-a-c-diamide + Inorganic triphosphate | cytosol | - | PduO or BtuR | -
Adenosylcobyric acid synthase | Adenosyl-cobyrinate-a-c-diamide + 4 ATP + 4 L-Glutamine + 4 H2O => Adenosylcobyric-acid + 4 ADP + 4 L-Glutamate + 4 H+ + 4 Phosphate | cytosol | - | CbiP | -
Adenosyl cobinamide phosphate synthase | Adenosylcobyric-acid + D-1-Aminopropan-2-ol O-phosphate + ATP => Adenosyl cobinamide phosphate + ADP + H+ + Phosphate | cytosol | - | CibB | -
Adenosyl cobinamide phosphate guanyltransferase | Adenosyl cobinamide phosphate + GTP + H+ => Adenosine-GDP-cobinamide + Diphosphate | cytosol | 2.7.7.62 | CobU | -
Adenosylcobalamin phosphate synthase | N1-(5-Phospho-alpha-D-ribosyl)-5,6-dimethylbenzimidazole + Adenosine-GDP-cobinamide => Adenosylcobalamin-phosphate + GMP + H+ | cytosol | - | CobS | -
Adenosylcobalamin phosphate phosphatase | Adenosylcobalamin-phosphate [cytosol] + H2O [periplasm] => Adenosylcobalamin [cytosol] + Phosphate [periplasm] | several | - | CobC | -
Cob(I)alamin adenosyltransferase | ATP + Cob(I)alamin + H+ <=> Adenosylcobalamin + Inorganic triphosphate | cytosol | 2.5.1.17 | BtuR or PduO or EutT | -
Cobinamide adenyltransferase | ATP + Cobinamide + H+ <=> Adenosyl cobinamide + Inorganic triphosphate | cytosol | 2.5.1.17 | BtuR | -
Adenosyl cobinamide kinase | Adenosyl cobinamide + ATP => Adenosyl cobinamide phosphate + ADP + H+ | cytosol | 2.7.1.156 | CobU or YcfN | -
O-Phospho-4-hydroxy-L-threonine:2-oxoglutarate aminotransferase | L-Glutamate + 2-Oxo-3-hydroxy-4-phosphobutanoate <=> 2-Oxoglutarate + O-Phospho-4-hydroxy-L-threonine | cytosol | 2.6.1.52 | SerC | -
Cob I yrinate a c diamide adenosyltransferase 2 | ATP + Cob-I-yrinate-a-c-diamide + H2O => Adenosyl-cobyrinate-a-c-diamide + Phosphate + Diphosphate | cytosol | - | EutT | -
FMN adenylyltransferase | ATP + FMN + H+ => FAD + Diphosphate | cytosol | 2.7.7.2 | RibF | -
FMN reductase | FMN + H+ + NADH => Reduced FMN + NAD+ | cytosol | 1.5.1.41, 1.5.1.42, 1.5.1.36, 1.5.1.39, 1.5.1.- | UbiB | -
FMN reductase | FMN + H+ + NADPH => Reduced FMN + NADP+ | cytosol | 1.5.1.38, 1.5.1.39, 1.5.1.- | (CysI and CysJ) or UbiB | -
Uroporphyrinogen decarboxylase (uroporphyrinogen III) | 4 H+ + Uroporphyrinogen III => 4 CO2 + Coproporphyrinogen III | cytosol | 4.1.1.37 | HemE | -
Coproporphyrinogen oxidase (O2 required) | Coproporphyrinogen III + 2 H+ + O2 => 2 CO2 + 2 H2O + Protoporphyrinogen IX | cytosol | 1.3.3.3 | HemF | -
Protoporphyrinogen oxidase (aerobic) | 1.5 O2 + Protoporphyrinogen IX => 3 H2O + Protoporphyrin | cytosol | 1.3.3.4 | HemG | -
Ferrochelatase | Fe2+ + Protoporphyrin => 2 H+ + Protoheme | cytosol | 4.99.1.1 | HemH | -
Protoporphyrinogen oxidase (anaerobic) | 3 Fumarate + Protoporphyrinogen IX => Protoporphyrin + 3 Succinate | cytosol | 1.3.3.4 | HemG | -
Oxygen Independent coproporphyrinogen-III oxidase | 2 S-Adenosyl-L-methionine + Coproporphyrinogen III => 2 CO2 + 2 5'-Deoxyadenosine + 2 L-Methionine + Protoporphyrinogen IX | cytosol | 1.3.98.3, 1.3.99.22 | HemN | -
Biotin sulfoxide reductase | D-biotin d-sulfoxide + H+ + NADH => Biotin + H2O + NAD+ | cytosol | - | BisC | -
Biotin sulfoxide reductase | D-biotin d-sulfoxide + H+ + NADPH => Biotin + H2O + NADP+ | cytosol | 1.-.-.- | BisC | -
Chorismate pyruvate lyase | Chorismate => 4-Hydroxybenzoate + Pyruvate | cytosol | 4.1.3.40 | UbiC | -
FAD reductase | FAD + H+ + NADH => FADH2 + NAD+ | cytosol | 1.5.1.37, 1.5.1.36, 1.5.1.45 | HpaC | -
FAD reductase | FAD + H+ + NADPH => FADH2 + NADP+ | cytosol | 1.5.1.45, 1.5.1.30 | CysI and CysJ | -
Fe(III) reduction | FADH2 + 2 Iron (Fe3+) => FAD + 2 Fe2+ + 2 H+ | cytosol | - | UbiB | -
GDP diphosphokinase | ATP + GDP => AMP + H+ + Guanosine 3',5'-bis(diphosphate) | cytosol | 2.7.6.5 | RelA or SpoT | -
Guanosine-3',5'-bis(diphosphate) 3'-diphosphatase | H2O + Guanosine 3',5'-bis(diphosphate) => GDP + Diphosphate | cytosol | 3.1.7.2 | SpoT | -
Glutathione hydralase (periplasmic) | Reduced glutathione + H2O => Cys Gly + L-Glutamate | periplasm | 3.4.19.13 | Ggt | -
GTP cyclohydrolase I | GTP + H2O => 2-Amino-4-hydroxy-6-(erythro-1,2,3-trihydroxypropyl)dihydropteridine triphosphate + Formate + H+ | cytosol | 3.5.4.16 | FolE | -
Dihydroneopterin triphosphate pyrophosphatase | 2-Amino-4-hydroxy-6-(erythro-1,2,3-trihydroxypropyl)dihydropteridine triphosphate + H2O => Dihydroneopterin monophosphate + H+ + Diphosphate | cytosol | 3.6.1.67 | NtpA or MutT | -
Dihydroneopterin monophosphate dephosphorylase | Dihydroneopterin monophosphate + H2O => Dihydroneopterin + Phosphate | cytosol | 3.6.1.- | - | -
Dihydroneopterin aldolase reversible | Dihydroneopterin => 6-hydroxymethyl dihydropterin + Glycolaldehyde | cytosol | 4.1.2.25 | FolB | -
6-hydroxymethyl-dihydropterin pyrophosphokinase | 6-hydroxymethyl dihydropterin + ATP => 6-hydroxymethyl-dihydropterin pyrophosphate + AMP + H+ | cytosol | 2.7.6.3 | FolK | -
GTP cyclohydrolase II (25drapp) | GTP + 3 H2O => 2,5-Diamino-6-(ribosylamino)-4-(3H)-pyrimidinone 5'-phosphate + Formate + 2 H+ + Diphosphate | cytosol | 3.5.4.25 | RibA | -
Diaminohydroxyphosphoribosylaminopryrimidine deaminase (25drapp) | 2,5-Diamino-6-(ribosylamino)-4-(3H)-pyrimidinone 5'-phosphate + H2O + H+ => 5-Amino-6-(5'-phosphoribosylamino)uracil + Ammonium | cytosol | 3.5.4.26 | RibD | -
5-amino-6-(5-phosphoribosylamino)uracil reductase | 5-Amino-6-(5'-phosphoribosylamino)uracil + H+ + NADPH => 5-Amino-6-(5'-phosphoribitylamino)uracil + NADP+ | cytosol | 1.1.1.193 | RibD | -
Pyrimidine phosphatase | 5-Amino-6-(5'-phosphoribitylamino)uracil + H2O => 4-(1-D-Ribitylamino)-5-aminouracil + Phosphate | cytosol | 3.1.3.104, 3.1.3.- | - | -
Riboflavin synthase | 4-(1-D-Ribitylamino)-5-aminouracil + 3,4-dihydroxy-2-butanone 4-phosphate => 6,7-Dimethyl-8-(1-D-ribityl)lumazine + 2 H2O + Phosphate | cytosol | 2.5.1.9, 2.5.1.78 | RibE | -
Riboflavin synthase | 2 6,7-Dimethyl-8-(1-D-ribityl)lumazine => 4-(1-D-Ribitylamino)-5-aminouracil + Riboflavin | cytosol | 2.5.1.9 | RibH | -
Riboflavin kinase | ATP + Riboflavin => ADP + FMN + H+ | cytosol | 2.7.1.26 | RibF | -
DMB synthase | Riboflavin => 5,6-Dimethylbenzimidazole | cytosol | - | CobT | -
Nicotinate-nucleotide dimethylbenzimidazole phosphoribosyltransferase | 5,6-Dimethylbenzimidazole + Nicotinate D-ribonucleotide => N1-(5-Phospho-alpha-D-ribosyl)-5,6-dimethylbenzimidazole + H+ + Nicotinate | cytosol | 2.4.2.21 | CobT or CobB | -
Nicotinic acid mononucleotide pyrophosphorylase | ATP + H2O + Nicotinate + 5-Phospho-alpha-D-ribose 1-diphosphate => ADP + Nicotinate D-ribonucleotide + Phosphate + Diphosphate | cytosol | 6.3.4.21 | PncB | -
Flavin reductase | H+ + NADPH + Riboflavin => NADP+ + Reduced riboflavin | cytosol | 1.5.1.41, 1.5.1.30 | (CysI and CysJ) or UbiB | -
Flavin reductase (NAD) | H+ + NADH + Riboflavin => NAD+ + Reduced riboflavin | cytosol | 1.5.1.41, 1.5.1.36 | UbiB | -
GTP diphosphokinase | ATP + GTP => AMP + Guanosine 3'-diphosphate 5'-triphosphate + H+ | cytosol | 2.7.6.5 | RelA | -
Guanosine-5'-triphosphate,3'-diphosphate diphosphatase | Guanosine 3'-diphosphate 5'-triphosphate + H2O => H+ + Phosphate + Guanosine 3',5'-bis(diphosphate) | cytosol | 3.6.1.40, 3.6.1.11 | GppA | -
Hydroxyethylthiazole kinase | 4-Methyl-5-(2-hydroxyethyl)-thiazole + ATP => 4-Methyl-5-(2-phosphoethyl)-thiazole + ADP + H+ | cytosol | 2.7.1.50 | ThiM | -
Hydroxymethylpyrimidine kinase (ATP) | 4-Amino-5-hydroxymethyl-2-methylpyrimidine + ATP => 4-Amino-2-methyl-5-phosphomethylpyrimidine + ADP + H+ | cytosol | 2.7.1.49 | ThiD or PdxK | -
Phosphomethylpyrimidine kinase | 4-Amino-2-methyl-5-phosphomethylpyrimidine + ATP => 2-Methyl-4-amino-5-hydroxymethylpyrimidine diphosphate + ADP | cytosol | 2.7.4.7 | ThiD | -
2-Methyl-4-amino-5-hydroxymethylpyrimidine diphosphatase | 2-Methyl-4-amino-5-hydroxymethylpyrimidine diphosphate + H2O => 4-Amino-2-methyl-5-phosphomethylpyrimidine + H+ + Phosphate | cytosol | - | Cof or YmfB | -
Isochorismate synthase | Chorismate <=> Isochorismate | cytosol | 5.4.4.2 | MenF | -
Isochorismatase | H2O + Isochorismate => 2,3-Dihydro-2,3-dihydroxybenzoate + Pyruvate | cytosol | 3.3.2.1 | EntB | -
2,3-dihydro-2,3-dihydroxybenzoate dehydrogenase | 2,3-Dihydro-2,3-dihydroxybenzoate + NAD+ => 2,3-Dihydroxybenzoate + H+ + NADH | cytosol | 1.3.1.28 | EntA | -
2,3-dihydroxybenzoate adenylate synthase | 2,3-Dihydroxybenzoate + ATP + H+ => (2,3-Dihydroxybenzoyl)adenylate + Diphosphate | cytosol | 2.7.7.58 | EntE | -
Enterochelin synthase | 3 (2,3-Dihydroxybenzoyl)adenylate + 3 L-seryl-AMP => 6 AMP + Enterochelin + 9 H+ | cytosol | - | EntD | -
Isochorismate synthase | Chorismate => Isochorismate | cytosol | 5.4.4.2 | EntC or MenF | -
3-methyl-2-oxobutanoate hydroxymethyltransferase | 3-Methyl-2-oxobutanoate + H2O + 5,10-Methylenetetrahydrofolate => 2-Dehydropantoate + 5,6,7,8-Tetrahydrofolate | cytosol | 2.1.2.11 | PanB | -
2-dehydropantoate 2-reductase | 2-Dehydropantoate + H+ + NADPH => NADP+ + (R)-Pantoate | cytosol | 1.1.1.169 | IlvC or ApbA or None | -
Pantothenate synthase | Beta-Alanine + ATP + (R)-Pantoate => AMP + H+ + (R)-Pantothenate + Diphosphate | cytosol | 6.3.2.1 | PanC | -
Pantothenate kinase | ATP + (R)-Pantothenate => D-4'-Phosphopantothenate + ADP + H+ | cytosol | 2.7.1.33 | CoaA | -
Phosphopantothenate-cysteine ligase | D-4'-Phosphopantothenate + CTP + L-Cysteine => N-((R)-4-Phosphopantothenoyl)-L-cysteine + CMP + H+ + Diphosphate | cytosol | 6.3.2.5 | Dfp | -
Phosphopantothenoylcysteine decarboxylase | N-((R)-4-Phosphopantothenoyl)-L-cysteine + H+ => CO2 + Pantetheine 4'-phosphate | cytosol | 4.1.1.36 | Dfp | -
Pantetheine-phosphate adenylyltransferase | ATP + H+ + Pantetheine 4'-phosphate => Dephospho-CoA + Diphosphate | cytosol | 2.7.7.3 | KdtB | -
Dephospho-CoA kinase | ATP + Dephospho-CoA => ADP + CoA + H+ | cytosol | 2.7.1.24 | YacE | -
Triphosphoribosyl-dephospho-CoA synthase | ATP + Dephospho-CoA => 2'-(5''-triphosphoribosyl)-3'-dephospho-CoA + Adenine | cytosol | 2.4.2.52 | CitG | -
NAD diphosphatase | H2O + NAD+ => AMP + 2 H+ + NMN | cytosol | 3.6.1.22, 3.6.1.9 | Lig or YjaD | -
Nicotinamide-nucleotide adenylyltransferase | ATP + H+ + NMN => NAD+ + Diphosphate | cytosol | 2.7.7.18, 2.7.7.1 | NadD or None or P24518 | -
Nicotinamide-nucleotide amidase | H2O + NMN => Ammonium + Nicotinate D-ribonucleotide | cytosol | 3.5.1.42 | - | -
NMN nucleosidase | H2O + NMN => H+ + Nicotinamide + Alpha-D-Ribose 5-phosphate | cytosol | 3.2.2.14 | - | -
Nicotinamidase | H2O + Nicotinamide => Nicotinate + Ammonium | cytosol | 3.5.1.19 | PncA | -
NAD kinase | ATP + NAD+ => ADP + H+ + NADP+ | cytosol | 2.7.1.23 | YfjB | -
NAD nucleosidase | H2O + NAD+ => ADPribose + H+ + Nicotinamide | cytosol | 3.5.1.-, 3.2.2.5, 3.2.2.6 | - | -
NADP phosphatase | H2O + NADP+ => NAD+ + Phosphate | cytosol | 3.1.3.2, 3.1.3.-, 3.1.3.1 | - | -
NAD synthase (nh3) | ATP + Deamino-NAD+ + Ammonium => AMP + H+ + NAD+ + Diphosphate | cytosol | 6.3.5.1, 6.3.1.5 | NadE | -
Thiamine kinase | ATP + Thiamin => ADP + H+ + Thiamin monophosphate | cytosol | 2.7.1.89 | YcfN | -
L threonine kinase | ATP + L-Threonine => ADP + H+ + L-Threonine O-3-phosphate | cytosol | 2.7.1.177 | PduX | -
L threonine phosphate decarboxylase | H+ + L-Threonine O-3-phosphate => D-1-Aminopropan-2-ol O-phosphate + CO2 | cytosol | 4.1.1.81 | CobD | -
1 amino 2 propanol kinase | R-1-Amino-2-propanol + ATP => ADP + D-1-Aminopropan-2-ol O-phosphate | cytosol | - | - | -
Nmn hydrolysis | H2O + NMN => Phosphate + N Ribosylnicotinamide | extracellular space | 3.1.3.5, 3.1.3.- | AphA | -
Ribosylnicotinamide kinase | ATP + N Ribosylnicotinamide => ADP + H+ + NMN | cytosol | 2.7.1.22 | None or P24518 | -
4-Hydroxy-L-threonine kinase | 4-Hydroxy-L-threonine + ATP => ADP + H+ + O-Phospho-4-hydroxy-L-threonine | cytosol | 2.7.1 | ThrB | -
2 3 dihydroxybenzoylserine hydrolase | 2,3-dihydroxybenzoylserine + H2O => 2,3-Dihydroxybenzoate + H+ + L-Serine | cytosol | - | - | -
(L-seryl)adenylate synthase | ATP + H+ + L-Serine <=> Diphosphate + L-seryl-AMP | cytosol | - | EntF | -
FAD reductase | FAD + H+ + NADH => FADH2 + NAD+ | cytosol | 1.5.1.37, 1.5.1.36, 1.5.1.45 | UbiB | -
4-amino-2-methyl-5-phosphomethylpyrimidine synthetase | 5-amino-1-(5-phospho-D-ribosyl)imidazole + H2O + NAD+ => 4-Amino-2-methyl-5-phosphomethylpyrimidine + 2 Formate + 3 H+ + NADH | cytosol | - | ThiC | -
Aspartate 1-decarboxylase | L-Aspartate + H+ => Beta-Alanine + CO2 | cytosol | 4.1.1.15, 4.1.1.11 | PanD | -
L-aspartate oxidase | L-Aspartate + Ubiquinone-8 => H+ + Iminoaspartate + Ubiquinol-8 | cytosol | - | NadB | -
Quinolinate synthase | Dihydroxyacetone phosphate + Iminoaspartate => 2 H2O + Phosphate + Quinolinate | cytosol | 2.5.1.72 | NadA | -
Nicotinate-nucleotide diphosphorylase (carboxylating) | 2 H+ + 5-Phospho-alpha-D-ribose 1-diphosphate + Quinolinate => CO2 + Nicotinate D-ribonucleotide + Diphosphate | cytosol | 2.4.2.19 | NadC | -
L-aspartate oxidase | L-Aspartate + Menaquinone 8 => H+ + Iminoaspartate + Menaquinol 8 | cytosol | - | NadB | -
L-aspartate oxidase | L-Aspartate + Fumarate => H+ + Iminoaspartate + Succinate | cytosol | 1.5.99 | NadB | -
L-aspartate oxidase | L-Aspartate + O2 => Hydrogen peroxide + H+ + Iminoaspartate | cytosol | 1.4.3.16 | NadB | -
3,4-Dihydroxy-2-butanone-4-phosphate synthase | D-Ribulose 5-phosphate => 3,4-dihydroxy-2-butanone 4-phosphate + Formate + H+ | cytosol | 4.1.99.12 | RibB | -
1-Deoxy-D-xylulose kinase | ATP + 1-deoxy-D-xylulose => ADP + 1-deoxy-D-xylulose 5-phosphate + H+ | cytosol | 2.7.1 | XylB | -
Erythrose 4-phosphate dehydrogenase | D-Erythrose 4-phosphate + H2O + NAD+ => 4-Phospho-D-erythronate + 2 H+ + NADH | cytosol | 1.2.1.72 | Epd | -
Erythronate 4-phosphate (4per) dehydrogenase | 4-Phospho-D-erythronate + NAD+ <=> H+ + NADH + 2-Oxo-3-hydroxy-4-phosphobutanoate | cytosol | 1.1.1.290 | PdxB | -

Genes: Pfs, CobU, AcpS, AcpT, PabC, PabA, PabB, BisC, BioB, BtuR, Ipk, UbiC, HemF, HemN, EntA, EntE, FolA, FolC, MenA, FolB, RibD, FolP, IspA, LytB, UbiG, NtpA, MutT, YacE, HpaC, CysI, CysJ, HemH, UbiB, RelA, SpoT, GshA, HemA, GltX, Gor, Ggt, GshB, FolE, RibA, GppA, UbiA, CyoE, ThiM, HemC, ThiD, PdxK, FolK, MenF, EntC, EntB, Idi, GcpE, IspF, IspD, PanB, Lig, YjaD, YfjB, NadE, PncB, NadD, None, P24518, PncA, NadC, MenB, IspB, SerC, UbiE, UbiF, UbiH, YigC, UbiX, AarF, MenD, PanC, PdxH, PdxA, PdxJ, PdxB, CoaA, HemB, Dfp, HemG, KdtB, PdxY, NadA, RibF, RibE, RibH, EntF, YeiG, CysG, MenE, MenC, YmfB, YcfN, ThiL, ThiE, CitG, UppS, HemX, HemD, NifS, ThiF, ThiH, ThiG, ThiI, CbiK, CbiL, CbiH, CbiF, CbiG, CbiD, CbiJ, CbiE, CbiT, CbiC, CbiA, PduO, EutT, CbiP, PduX, CobD, CibB, CobS, CobC, IlvC, ApbA, HemE, AphA, CobT, CobB, ThrB, Cof, GlyA, LtaA, BioA, ThiC, BioF, PanD, NadB, RibB, BioD, YnfK, Dxr, Dxs, XylB, Epd, EntD, HemL

Subsystem: Cofactor and Prosthetic Group Biosynthesis